Regulated entity: MAP2K5
Type: protein
Organism: Homo sapiens
Identifier: Q13163
Protein name: Dual specificity mitogen-activated protein kinase kinase 5

Curated causal relations that act on it:
- MAP3K2 (Mitogen-activated protein kinase kinase kinase 2) up-regulates MAP2K5 (indirect).
  Evidence (PMID 11073940; Homo sapiens, HEK-293 cell, T-lymphocyte): Mekk2 activated bmk1/erk5 to a greater extent, which might correlate with a higher affinity mekk2-mek5 interaction. A dominant negative form of mek5 blocked the activation of bmk1/erk5 by mekk2
- GHR (Growth hormone receptor) up-regulates the activity of MAP2K5 by phosphorylation.
  Evidence (PMID 23612709; Homo sapiens, skeletal muscle satellite cell, skeletal muscle): The MEK5-dependent activation of ERK5 promotes binding of the transcription factor SP1 to the promoter of the genes encoding the transcription factors Klf2 and Klf4, leading to their increased abundance. Subsequently, Klf2 and Klf4 bind to the Npnt promoter and induce the production of nephronectin during myoblast fusion
- MAP3K2 (Mitogen-activated protein kinase kinase kinase 2) up-regulates MAP2K5 by phosphorylation.
  Evidence (PMID 12912994; Homo sapiens): Mekk2 and mekk3 are mapk kinase kinases that bind, phosphorylate and activate mek5.
- MAP3K3 (Mitogen-activated protein kinase kinase kinase 3) up-regulates MAP2K5 by phosphorylation.
  Evidence (PMID 12912994; Homo sapiens): Mekk2 and mekk3 are mapk kinase kinases that bind, phosphorylate and activate mek5.
- MAPK7 (Mitogen-activated protein kinase 7) up-regulates MAP2K5 by phosphorylation at Ser137 (QHSSPAVsDSLPSNS), Ser149 (SNSLKKSsAELKKIL), Ser142 (AVSDSLPsNSLKKSS), Ser129 (VNTRAGPsQHSSPAV).
  Evidence (PMID 12628002; Homo sapiens, kidney): Phosphorylation and activation of extracellular-signal-regulated protein kinase 5 (erk5) by mitogen-activated protein kinase kinase 5 (mkk5)activated erk5 also phosphorylated mitogen-activated protein kinase kinase 5 (mkk5) extensively at ser(129), ser(137), ser(142) and ser(149)
- 3-[[3-[(dimethylamino)methyl]anilino]-phenylmethylidene]-N,N-dimethyl-2-oxo-1H-indole-6-carboxamide (chemical) down-regulates MAP2K5 by chemical inhibition.
  Evidence (Other; Homo sapiens; Selleck)
- BIX-02188 (chemical) down-regulates MAP2K5 by chemical inhibition.
  Evidence (Other; Homo sapiens; Selleck)
- SL-327 (chemical) down-regulates MAP2K5 by chemical inhibition.
  Evidence (PMID 11160424; Homo sapiens, neuron, brain): The mek1/2 inhibitors pd98059, sl327, and u0126 have been extensively used to implicate erk1/2 in neuroplasticity.